Automatic matches of the figure's words to Homo sapiens gene names (unchecked): TTI2, TAF1C, HNRNPK, OSBPL6, COL4A4, ARMH3, TIE1, PUF60, DSP, STXBP3, VIM, ERN2, SHISA3, FN1, VPS54, CEP164, MMP21, SPON1, PHF12, CAPN14, DYSF, PLPPR4, MYH7B, CHD7, SGCZ, SOX9, MYH7, MRPS25, AMBRA1, CELSR3, NOTCH3, NOTCH1, ID2, CUL2, MYO7A, KDM5B, DNAH14, GRM5, SERPINB1, ASH1L, DLL4, KAT6B, CACNB3, SMAD6, PYROXD2, KRTAP5-5, JAG1, ZNF250, SH2D3A, EXO5, ABCA1, ITPKC, BRAF, MUC5AC, PAXIP1, TPM3, ADRA1A, PTPN11, MBD2, PRSS41, GRSF1, DOCK8, ENO1, GDA, COL2A1, MEF2C, MYNN, AN, H6PD, HDAC4, ANK2, PUM1, LHX8, TUB, GALK1, TCF12, SULF1, LONRF1, MBD6, RPH3A, ARID4A, RC3H2, XKR7, CNNM4, DIAPH1, KCNN3

Caption: (A) Functional protein interactome for genes with de novo variants in all subjects with placental malperfusion (n = 41 genes) and without placental malperfusion (n = 46 genes) subjected to K-means clustering demonstrate distinct pathway enrichment. Circles and nodes are query proteins. Edges represent layers of evidence of protein–protein associations. False discovery rate P value is listed next to each pathway enriched. (B) Gene set enrichment analysis with the top 10 enriched terms in each library displayed based on the −log10(P value). Actual P value displayed next to each term. The term at the top has the most significant overlap with the gene set. *Adjusted P < 0.05. Abbreviation as in Figure 2
Paper: Placental Malperfusion Is Associated With Adverse Outcomes in Congenital Heart Disease and With Genetic Variants in Placental Developmental Pathways. Rebecca Josowitz, et al. J Am Coll Cardiol. 2025 Nov 11;86(19). PMC12919346, F3
Pathway figure: Gene Enrichment Analysis
